PGF
Organism: Homo sapiens
Protein name: Placenta growth factor

Receptors in cell-cell communication lists:
- FLT1 (Vascular endothelial growth factor receptor 1): listed by Baccin 2019 (via LIANA), CellCall (via LIANA), CellChatDB (via LIANA), CellChatDB v2, CellPhoneDB v5, CellTalkDB, Cellinker (via LIANA), ConnectomeDB2025, EMBRACE (via LIANA), ICELLNET (via LIANA), ICELLNET v2, LRdb, NicheNet v1, NicheNet v2, OmniPath ligrecextra, Pavlicev 2017, Qiao 2014, Ramilowski 2015, Raredon 2019, connectomeDB2020, iTALK; VEGF signalling; secreted signaling; KEGG: hsa04370; Signaling by Placenta growth factor; ligand-receptor; Growth factor: VEGF family; secreted ligand; literature supported; stimulation; growth factor; VEGF; PMID 16633338, 19029957, 9452434, 14684734, 7929268, 11069911, 8700872, 27009237, 20660291, 17145710, 29193887
- NRP1 (Neuropilin-1): listed by Baccin 2019 (via LIANA), CellPhoneDB (via LIANA), CellPhoneDB v5, CellTalkDB, Cellinker (via LIANA), ConnectomeDB2025, EMBRACE (via LIANA), ICELLNET (via LIANA), ICELLNET v2, LIANA consensus, LRdb, NicheNet v1, NicheNet v2, OmniPath ligrecextra, Pavlicev 2017, Qiao 2014, Ramilowski 2015, Raredon 2019, connectomeDB2020, iTALK; Signaling by Placenta growth factor; ligand-receptor; Growth factor; secreted ligand; inferred from the human pair; literature supported; stimulation; growth factor; VEGF; PMID 9712843, 11986311, 16189514
- NRP2 (Neuropilin-2): listed by CellPhoneDB (via LIANA), CellPhoneDB v5, CellTalkDB, Cellinker (via LIANA), ConnectomeDB2025, EMBRACE (via LIANA), ICELLNET (via LIANA), ICELLNET v2, LIANA consensus, LRdb, NicheNet v1, NicheNet v2, OmniPath ligrecextra, Qiao 2014, Ramilowski 2015, connectomeDB2020, iTALK; Signaling by Placenta growth factor; ligand-receptor; Growth factor; secreted ligand; literature supported; predicted; growth factor; PMID 12613545, 10748121, 16189514
- FLT1+KDR: listed by CellPhoneDB (via LIANA), CellPhoneDB v5, ICELLNET (via LIANA), ICELLNET v2, LIANA consensus, OmniPath ligrecextra; Signaling by Placenta growth factor; ligand-receptor; Growth factor: VEGF family; PMID 22828632, 8806634
- KDR (Vascular endothelial growth factor receptor 2): listed by NicheNet v1, NicheNet v2; predicted